Organism: Homo sapiens

Regulation collected from pathway and interaction resources:
- AR (Androgen receptor) regulates transcription of [this gene product] [HTRIdb; PMID 20610535]

Intercellular roles and location: intracellular, receptor

Target: PRKY
Identifier: O43930